Organism: Homo sapiens
EC: 2.7.1.6
Copies in the complex: 2

Reactions catalysed
D-Galactose + Adenosine triphosphate => Galactose 1-phosphate + Adenosine diphosphate

Function
Major enzyme for galactose metabolism.

Enzyme or complex: Galactokinase (GALK1, UniProt P51570)